A biosynthetic gene cluster
Organism: Stigmatella aurantiaca Sg a15 (NCBI taxon 675526)
Biosynthetic class: NRPS, Type I (release by hydrolysis); PKS, Trans-AT type I
Locus: FR854394.1. Evidence linking the locus to the compound: Knock-out studies
Annotation: completeness complete, quality questionable.

Genes, in cluster order
CCA89321.1 (239 aa, - strand): hypothetical protein
CCA89322.1 (480 aa, - strand): hypothetical protein. predicted role: transport
CCA89323.1 (201 aa, + strand): hypothetical protein
CCA89324.1 (587 aa, + strand): hypothetical protein
rizA (CCA89325.1; 284 aa, + strand): acyltransferase. role: activation / processing (shown by knock-out); domain order PKS_AT
rizB (CCA89326.1; 12313 aa, + strand): mixed trans-AT type I polyketide synthase/nonribosomal peptide synthetase. role: scaffold biosynthesis (shown by knock-out); domain order nMT - AMP-binding - PKS_PP - PKS_KS(Trans-AT-KS) - Trans-AT_docking - PKS_DH2 - PKS_KR - PKS_PP - PKS_KS(Trans-AT-KS) - Trans-AT_docking - PKS_KR - cMT - PP-binding - PKS_KS(Trans-AT-KS) - Trans-AT_docking - oMT - ACP - PKS_KS(Trans-AT-KS) - Trans-AT_docking - ACP - PKS_KS(Trans-AT-KS) - Trans-AT_docking - PKS_DH2 - PKS_KR - cMT - PKS_PP - PKS_ER - PKS_KS(Trans-AT-KS) - Trans-AT_docking - PKS_KR - PKS_PP - PKS_KS(Trans-AT-KS) - Trans-AT_docking - oMT - PCP - PKS_KS(Trans-AT-KS) - Trans-AT_docking - PKS_KR - cMT
rizC (CCA89327.1; 2078 aa, + strand): trans-AT type I polyketide synthase. role: scaffold biosynthesis; domain order ACP - PKS_KS(Trans-AT-KS) - Trans-AT_docking - PKS_KR - PP-binding - PKS_KS(Trans-AT-KS) - Trans-AT_docking - PKS_PP
rizD (CCA89328.1; 7804 aa, + strand): mixed trans-AT type I polyketide synthase/nonribosomal peptide synthetase. role: scaffold biosynthesis; domain order Heterocyclization - Heterocyclization - AMP-binding - PP-binding - PKS_KS(Trans-AT-KS) - Trans-AT_docking - PKS_PP - PKS_KS(Trans-AT-KS) - Trans-AT_docking - PKS_KR - PKS_PP - PKS_KS(Trans-AT-KS) - Trans-AT_docking - oMT - ACP - PKS_KS(Trans-AT-KS) - Trans-AT_docking - PKS_DH2 - PKS_PP - PKS_KS(Trans-AT-KS) - Trans-AT_docking - PKS_DH2 - PKS_KR - PKS_PP - PKS_KS(Trans-AT-KS)
rizE (CCA89329.1; 3960 aa, + strand): trans-AT type I polyketide synthase. role: scaffold biosynthesis; domain order PKS_KR - PKS_PP - PKS_KS(Trans-AT-KS) - Trans-AT_docking - oMT - PP-binding - PKS_KS(Trans-AT-KS) - Trans-AT_docking - PKS_KR - ACP - PKS_KS(Trans-AT-KS) - Trans-AT_docking - PP-binding - Thioesterase
rizF (CCA89330.1; 286 aa, + strand): acyltransferase. role: scaffold biosynthesis (shown by knock-out); domain order PKS_AT
CCA89331.1 (321 aa, - strand): hypothetical protein. predicted role: biosynthetic; domain order PKS_AT
CCA89332.1 (562 aa, - strand): hypothetical protein. predicted role: biosynthetic, additional; domains APH
CCA89333.1 (178 aa, + strand): hypothetical protein

Assembly line
Module 1 on rizB (NRPS type1): condensation - adenylation selecting glycine [Structure-based inference] - methyltransferase
Module 2 on rizB (PKS trans at): ketosynthase - ketoreductase (stereochemistry B) - dehydratase - ACP
Module 3 on rizB (PKS trans at): ketosynthase - ketoreductase (stereochemistry B) - methyltransferase - ACP
Module 4 on rizB (PKS trans at): ketosynthase - methyltransferase - ACP
Module 5 on rizB (PKS trans at): ketosynthase - ACP
Module 6 on rizB (PKS trans at): ketosynthase - ketoreductase (stereochemistry B) - dehydratase - enoylreductase - methyltransferase - ACP
Module 7 on rizB (PKS trans at): ketosynthase - ketoreductase (stereochemistry B) - ACP
Module 8 on rizB (PKS trans at): ketosynthase - methyltransferase - ACP
Module 9 on rizB, rizC (PKS trans at): ketosynthase - ketoreductase (stereochemistry B) - methyltransferase - ACP
Module 10 on rizC (PKS trans at): ketosynthase - ketoreductase (stereochemistry B) - ACP
Module 11 on rizC (PKS trans at): ketosynthase - ACP
Module 12 on rizD (NRPS type1): condensation (Heterocyclization) - adenylation selecting serine [Structure-based inference] - oxidase
Module 13 on rizD (PKS trans at): ketosynthase - ACP
Module 14 on rizD (PKS trans at): ketosynthase - ketoreductase (stereochemistry B) - ACP
Module 15 on rizD (PKS trans at): ketosynthase - methyltransferase - ACP
Module 16 on rizD (PKS trans at): ketosynthase - dehydratase - ACP
Module 17 on rizD (PKS trans at): ketosynthase - ketoreductase (stereochemistry B) - dehydratase - ACP
Module 18 on rizD, rizE (PKS trans at): ketosynthase - ketoreductase (stereochemistry B) - ACP
Module 19 on rizE (PKS trans at): ketosynthase - methyltransferase - ACP
Module 20 on rizE (PKS trans at): ketosynthase - ketoreductase (stereochemistry B) - ACP
Module 21 on rizE (PKS trans at): ketosynthase - ACP

References: PMID 22278953

This cluster makes rhizopodin (MIBiG BGC0001111).

Compounds
rhizopodin: C78H124N4O22, 1468.8707 Da; SMILES CO[C@@H](C[C@@H]1OC(=O)C[C@@H](O)C[C@@H](OC)C=CC=CC[C@H](OC)C2=COC(CC(O)C(C)(C)[C@H](C[C@H](OC)[C@@H](C)CCC(=O)[C@H](C)[C@@H](C\C=C\N(C)C=O)OC)OC(=O)C[C@@H](O)C[C@@H](OC)C=CC=CC[C@H](OC)C3=COC(CC(O)C1(C)C)=N3)=N2)[C@@H](C)CCC(=O)[C@H](C)[C@@H](C\C=C\N(C)C=O)OC; bioactivity: cytotoxic; database ids npatlas:NPA011391